Category: Solute carrier family 65
Organism: Homo sapiens
Source: HGNC, mainclass

Members (7):
- NPC1, NPC1L1, PTCH1, PTCH2, PTCHD1, PTCHD3, PTCHD4